LMO2 (Homo sapiens): relations recorded in Comparative Toxicogenomics Database
Gene-to-gene relations here were derived automatically, often by joining two papers through a shared chemical. They need not mean that one gene acts on the other.

LMO2 has its expression controlled by NOG [PMID 27188386]; TGFB1 [PMID 30165855].
LMO2 is affected by 17beta-estradiol [PMID 22574217, 30165855]; 2,2',5,5'-tetrachlorobiphenyl [PMID 36804509]; 2,3,7,8-tetrachlorodibenzodioxine [PMID 22903824, 34747641]; 5-aza-2'-deoxycytidine [PMID 23300844]; Arsenic Trioxide [PMID 19128835]; CGP 52608 [PMID 28238834]; N-Nitrosopyrrolidine [PMID 32234424]; O-methyleugenol [PMID 32234424]; S-(1,2-dichlorovinyl)-L-cysteine [PMID 35811015]; aflatoxin B1 [PMID 27153756]; aldehyde [PMID 25014914]; all-trans-retinoic acid [PMID 21934132, 23830798, 33167477]; belinostat [PMID 26272509, 27188386]; benzo[a]pyrene [PMID 20064835, 22316170, 22610609, 27901495, 32234424]; bisphenol A [PMID 31601247]; butanal [PMID 26079696]; calcitriol [PMID 21592394]; cisplatin [PMID 23300844]; deoxynivalenol [PMID 26763390]; dorsomorphin [PMID 27188386]; isotretinoin [PMID 20436886]; lipopolysaccharide [PMID 35811015]; panobinostat [PMID 26272509, 27188386]; pentanal [PMID 26079696]; perfluorooctanoic acid [PMID 36326898].
LMO2 is affected by phenylmercury acetate [PMID 26272509, 27188386]; phorbol 13-acetate 12-myristate [PMID 7544155]; pomalidomide [PMID 15292067]; propanal [PMID 26079696]; sodium arsenite [PMID 28589171]; temozolomide [PMID 31758290]; testosterone [PMID 21592394]; trichostatin A [PMID 15901671, 24935251]; triclosan [PMID 30510588]; valproic acid [PMID 15901671, 23179753, 24935251, 25979313]; vorinostat [PMID 27188386].
LMO2 is in a complex with RORA.